The PI3K signaling axis
PI3K pathway alterations in cancer: variations on a theme. TL Yuan, et al. Oncogene. ;27(41):5497-5510. PMC3398461, F1

The PI3K signaling axis. Activation of RTKs recruits PI3K directly or through adaptor proteins such as the GAB proteins. PI3K phosphorylates PIP2 to generate PIP3, which leads to AKT activation and activation of numerous effectors that regulate critical cellular functions in cancer cells. PTEN negatively regulates this process through dephosphorylation of PIP3. All major members of this signaling axis are frequently altered in cancer. PI3K, phosphoinositide 3-kinase; RTKs, receptor tyrosine kinases.
